Organism: Macaca fascicularis (Crab-eating macaque) (Cynomolgus monkey)

Member: Acid ceramidase, gene ASAH1, UniProt Q60HH4, EC 3.5.1.23, 3.5.1.-
  an N-acylsphing-4-enine + H2O = sphing-4-enine + a fatty acid [RHEA:20856]
  N-dodecanoylsphing-4-enine + H2O <=> dodecanoate + sphing-4-enine [RHEA:41291]
  sphing-4-enine + tetradecanoate => N-tetradecanoylsphing-4-enine + H2O [RHEA:41287]
  N-hexadecanoylsphing-4-enine + H2O <=> sphing-4-enine + hexadecanoate [RHEA:38891]
  N-octadecanoylsphing-4-enine + H2O <=> sphing-4-enine + octadecanoate [RHEA:41279]
  (4R)-hydroxysphinganine + dodecanoate => N-dodecanoyl-(4R)-hydroxysphinganine + H2O [RHEA:41303]
  dodecanoate + sphinganine => N-(dodecanoyl)-sphinganine + H2O [RHEA:45448]
  N-(acetyl)-sphing-4-enine + H2O => sphing-4-enine + acetate [RHEA:58484]
  N-(hexanoyl)sphing-4-enine + H2O => hexanoate + sphing-4-enine [RHEA:41295]
  N-octanoylsphing-4-enine + H2O => octanoate + sphing-4-enine [RHEA:45092]
  N-(9Z-octadecenoyl)-sphing-4-enine + H2O => sphing-4-enine + (9Z)-octadecenoate [RHEA:41299]
  N-dodecanoylethanolamine + H2O => dodecanoate + ethanolamine [RHEA:45456]
  Location: Lysosome. Secreted
  Evidence for the pathway: by similarity
Member: Serine palmitoyltransferase 1, gene SPTLC1, UniProt Q60HD1, EC 2.3.1.50
  L-serine + hexadecanoyl-CoA + H(+) => 3-oxosphinganine + CO2 + CoA [RHEA:14761]
  octadecanoyl-CoA + L-serine + H(+) => 3-oxoeicosasphinganine + CO2 + CoA [RHEA:33683]
  tetradecanoyl-CoA + L-serine + H(+) => 3-oxohexadecasphinganine + CO2 + CoA [RHEA:35675]
  dodecanoyl-CoA + L-serine + H(+) => 3-oxotetradecasphinganine + CO2 + CoA [RHEA:35679]
  Cofactors: pyridoxal 5'-phosphate
  Regulation: SPT complex catalytic activity is negatively regulated by ORMDL proteins, including ORMDL3, in the presence of ceramides (By similarity). This mechanism allows to maintain ceramide levels at sufficient concentrations for the production of complex sphingolipids, but which prevents the accumulation of ceramides to levels that trigger apoptosis (By similarity).
  Location: Endoplasmic reticulum membrane; Single-pass membrane protein

Pathway: sphingolipid metabolism (lipid metabolism) in Macaca fascicularis (Crab-eating macaque) (Cynomolgus monkey).
